# GanR regulon

Organism: Bacillus halodurans C-125
Source: RegPrecise 3
Regulator type: Transcription factor
Regulation mode: repressor
Size: 5 genes in 1 operons
Method: comparative genomics reconstruction; positions are relative to the first gene's start codon

Regulated operons:
Operon ganO-ganP-ganQ-ganA-ganB
  Site: TTTCCGAAAATATTTTACTCAT at -127 (score 5.9)
  ganO (BH2019): Arabinogalactan oligomer ABC transporter, binding protein
  ganP (BH2020): Arabinogalactan oligomer ABC transporter, membrane protein
  ganQ (BH2021): Arabinogalactan oligomer ABC transporter, membrane protein
  ganA (BH2022): Arabinogalactan type I oligomer exo-hydrolase (beta-galactosidase, lactase)
  ganB (BH2023): Arabinogalactan endo-1,4-beta-galactosidase precursor (EC 3.2.1.89)

Biological process: Galactan utilization
Effector: Beta-galactosides
Regulator family: LacI
Regulator locus tag: BH2018
Regulog: GanR - Bacillales
